2-nitrophenol
Oryctolagus cuniculus, Comparative Toxicogenomics Database, MeSH C045573

Interactions in context:
- CYP1A1 protein affects the chemical synthesis of 2-nitrophenol (PMID 11409192)
- CYP2B6 protein affects the chemical synthesis of 2-nitrophenol (PMID 11409192)
- CYP2E1 protein affects the chemical synthesis of 2-nitrophenol (PMID 11409192)
